Inner membrane protein YhjD (yhjD, b3522, UniProt P37642)

Organism: Escherichia coli K-12 MG1655
General function: transport

Gene Ontology:
Function: integral component of plasma membrane; lipopolysaccharide transmembrane transporter activity; lipopolysaccharide transport; transport; transporter activity